fcho2, FCH domain only 2 (Danio rerio)
======================================

Lipid-related gene in the LIPID MAPS Proteome Database (LMP011998). Gene ID 553949. UniProt Q502I9.

Synonyms: cb304; sb:cb304; wu:fa01a02; zgc:112167; si:ch211-195c22.1
Function: May function in an early step of clathrin-mediated endocytosis. {ECO:0000250}.
Similarity: Belongs to the FCHO family. {ECO:0000305}.
Similarity: Contains 1 FCH domain. {ECO:0000255 PROSITE- ProRule:PRU00083}.
Similarity: Contains 1 MHD (mu homology) domain. {ECO:0000255 PROSITE-ProRule:PRU00404}.
Subcellular Location: Membrane, clathrin-coated pit {ECO:0000250}; Peripheral membrane protein {ECO:0000250}; Cytoplasmic side {ECO:0000250}.
Subunit: Homodimer. {ECO:0000250}.
GO function: phosphatidylinositol-4,5-bisphosphate binding (ISS); phosphatidylinositol binding (ISS); phosphatidylserine binding (ISS)
GO process: clathrin coat assembly (ISS); clathrin-mediated endocytosis (ISS); membrane invagination (ISS); protein localization to plasma membrane (ISS)
GO component: coated pit (ISS); plasma membrane (ISS)
Domains: FCH domain; Mu homology domain; Muniscin C-terminal